Reaction: H2O + 4-Fluoro-L-kynurenine <-> L-Alanine + 4-Fluoroanthranilate (SABIO-RK)

Pseudomonas fluorescens: kynureninase (EC 3.7.1.3), kynU (P83788). Source: The mechanism of kynurenine hydrolysis catalyzed by kynureninase (PMID 118164).
  H2O + 4-Fluoro-L-kynurenine => L-Alanine + 4-Fluoroanthranilate; rate law Michaelis-Menten; pH 8, 25 °C; concentration(unknown compound) 0.087 mg/ml, Km(4-Fluoro-L-kynurenine) 6.7e-05 M, Vmax 0.0001033 mol s^-1 g^-1